Automatic matches of the figure's words to Homo sapiens gene names (unchecked): CD47, SIRPG, TAM, CD40, CCL5, CCR2, CCR5, MT-CO2, MT-CO1, C2

Caption: Macrophage-centered therapeutic approaches are aimed either at activating their antitumor activity (Panel A) or inhibiting their recruitment and functions related to tumor promotion (panel B).Panel A: the concerted action of microbial moieties (acting via TLRs) and IFNγ induces M1-like functional polarization and can activate macrophage killing of tumor cells; macrophage-mediated antibody-dependent cytotoxicity (ADCC) can mediate the therapeutic effect of therapeutic antibodies; interference with the SIRPα-CD47 pathway activates macrophage-mediated antibody-dependent phagocytosis (ADCP) and results in functional skewing of macrophages in an M1 direction and antitumor activity; an anti-CD40 antibody re-educates M2-like macrophages in the tumor microenvironment, leading to re-establishment of tumor immune surveillance.Panel B: Inhibition of monocyte-attracting molecules, including chemokines (e.g CCL2, CCL5), VEGF, CSF-1 and complement mediators (C5a) with specific monoclonal antibodies (e.g. carlumab, emactuzumab) or antagonists (e.g. maraviroc) prevent macrophage recruitment to the tumor microenvironment, reducing tumor growth and dissemination; inhibitors of CSF-1 have also the potential to inhibit macrophage survival; Trabectedin activates a caspase-dependent pathway of apoptosis, selectively in cells of the monocyte lineage, causing a partial depletion of circulating monocytes and TAM; the protective function of NAIDS, aspirin in particular, against primary cancer and metastasis relies on the inhibition of prostaglandin production, which have immunosuppressive properties; TAM contribute to suppression of adaptive immunity by expression of immunosuppressive molecules, such as IDO, cyclooxygenases (COX1,2), TGFβ and IL-10. Moreover, TAM express triggers of checkpoint blockade, such PD-L1, PD-L2, B7H4 and VISTA.TLR: Toll-like receptors; IFNRα: interferon receptor alpha; FcR: Fc receptor, mAb: monoclonal antibody; VEGF: vascular endothelial growth factor; CSF-1: colony-stimulating factor; NAIDS: nonsteroidal anti-inflammatory drugs; IDO: indoleamine 2,3 dioxygenase; TGFβ: transforming growth factor β; IL-10: interleukin 10.
Paper: Tumor-Associated Macrophages as Treatment Targets in Oncology. Alberto Mantovani, et al. Nat Rev Clin Oncol. ;14(7):399-416. PMC5480600, Figure 3
Pathway figure: Tumor-Associated Macrophages as Treatment Targets in Oncology
